SUPT16H (suppressor of Ty 16 homolog (S. cerevisiae))
Signalling relations curated in SPIKE. Organism: Homo sapiens.

Member of: POL II holo-elongation (complex); FACT complex (complex)
Upstream: PARP1 inhibits (-) SUPT16H. ADP-rybosylation [Heo 2008, PMID 18406329]
Interacts with: MCC (Y2H) [PMID 17145710]; HLA-B (Y2H) [PMID 17145710, 17353931]; VHL (Y2H) [PMID 17145710]; SSRP1 (IP) [PMID 16902406]; MCM4 (IP) [PMID 16902406]; DBP [PMID 15140983]